TRNA modification in Brucella ovis (strain ATCC 25840 / 63/290 / NCTC 10512)

Class: tRNA modification

Member: tRNA-cytidine(32) 2-sulfurtransferase, gene ttcA (BOV_0824), UniProt A5VQ10, EC 2.8.1.-
  cytidine(32) in tRNA + S-sulfanyl-L-cysteinyl-[cysteine desulfurase] + AH2 + ATP => 2-thiocytidine(32) in tRNA + L-cysteinyl-[cysteine desulfurase] + A + AMP + diphosphate + H(+) [RHEA:57048]
  Cofactors: Mg(2+), [4Fe-4S] cluster
  Location: Cytoplasm
  Function: Catalyzes the ATP-dependent 2-thiolation of cytidine in position 32 of tRNA, to form 2-thiocytidine (s(2)C32). The sulfur atoms are provided by the cysteine/cysteine desulfurase (IscS) system.
  Evidence for the pathway: by sequence model
